Candidate Homo sapiens genes, from OCR of the figure and alias matching: NXPH2, PLXNA1, CASP3, ESYT1, SEMA3F, PLXND1, NRP2, CILK1, PCDHGB1, CANX, SNCA, ESR2, ZEB1, VEGFA, SEMA3E, VEGFC, SEMA3B, SEMA3C, TGFBR2, SEMA3G, CASP7, EGFR, ARL6IP5, MAPK1, COX16, MECP2, TUBB3, NRCAM, NRP1, PLXNA3, SRC, CREB1, ESRRA, UBA52, PLXNB1, CHL1, ITGA7, ITGB1, NR2F2, BCL2, STAT3, CTNNB1

Caption: Proposed network of NRP2 with its interacting partners. Ingenuity pathway analysis (IPA) showing the network of interacting partners of NRP2. Partners are shown at the cellular compartments where the individual molecules are present: top, extracellular space; second from top, plasma membrane; second from bottom, cytoplasm; bottom, nucleus. NRP2 interacting proteins involved in cellular adhesion, communication, vesicular secretion, and paracrine signal transduction are highlighted in red
Paper: Role of Neuropilin-2-mediated signaling axis in cancer progression and therapy resistance. Ridwan Islam, et al. Cancer Metastasis Rev. 2022 Jul 1 ;41(3):771-787. PMC9247951, F3
Pathway figure: Neuropilin-2-mediated signaling axis in cancer progression and therapy resistance
